2,4,6-trinitrophenol dihydride-Meisenheimer complex, aci-nitro form (cpd35174) in ModelSEED biochemistry

formula C6H5N3O7, charge -2, mass 231.121; SMILES O=C1C(=[N+]([O-])[O-])CC([N+](=O)[O-])CC1=[N+]([O-])[O-]; InChIKey PTVPGZVYWAWWGJ-UHFFFAOYSA-N

Synonyms: O-[5-(hydroxynitroso)-3-(oxidonitroso)-2-oxocyclohexylidenenitroso]oxidanidolate

MetaCyc CPD-17570

Consumed in:
- H+ + 2,4,6-trinitrophenol dihydride-Meisenheimer complex, aci-nitro form <=> Nitrite + 2,4-dinitrophenol hydride sigma-complex (rxn44291)
- Oxidized-Factor-F420 + 2,4,6-trinitrophenol dihydride-Meisenheimer complex, aci-nitro form <=> Reduced-Factor-F420 + 2,4,6-trinitrophenol hydride-Meisenheimer complex (rxn46304, EC 1.3.98.-)
- 2,4,6-trinitrophenol dihydride-Meisenheimer complex, aci-nitro form <=> 2,4,6-trinitrophenol dihydride-Meisenheimer complex, nitro form (rxn48529)